FAM175B: innate immunity interactions
Curated in InnateDB. Organism: Homo sapiens.

FAM175B interacts with BRE (physical association). anti tag coimmunoprecipitation, embryonic kidney cell line, PMID 17353931; affinity chromatography technology, PMID 19615732; affinity chromatography technology, PMID 17353931; affinity chromatography technology, PMID 21282113